Mks1 (MGI:MGI:3584243)
GO-CAM causal activity model. Organism: Mus musculus.

Annotated activities:
- Mks1 acts causally upstream of or within non-motile cilium assembly (occurs in metanephros) [mutant phenotype: PMID 21045211]
- Mks1 acts causally upstream of or within regulation of Wnt signaling pathway, planar cell polarity pathway (occurs in node) [mutant phenotype: PMID 21045211]
- Mks1 acts causally upstream of or within non-motile cilium assembly (occurs in ependymal cell; occurs in cortical renal tubule) [mutant phenotype: PMID 23454480]
- Mks1 acts causally upstream of or within determination of left/right symmetry (occurs in heart) [mutant phenotype: PMID 19776033, PMID 21045211]
- Mks1 acts causally upstream of or within non-motile cilium assembly (occurs in epithelium; occurs in ependymal cell) [mutant phenotype: PMID 23454480]
- Mks1 acts causally upstream of or within epithelial structure maintenance (occurs in metanephros) [mutant phenotype: PMID 21045211, PMID 23454480]
- Mks1 acts causally upstream of or within non-motile cilium assembly (occurs in epithelial cell; occurs in neural tube) [mutant phenotype: PMID 21045211]
- Mks1 acts causally upstream of or within non-motile cilium assembly (occurs in fibroblast) [mutant phenotype: PMID 23454480]
- Mks1 acts causally upstream of or within regulation of canonical Wnt signaling pathway (occurs in brain) [mutant phenotype: PMID 23454480]
- Mks1 acts causally upstream of or within regulation of smoothened signaling pathway (part of dorsal/ventral neural tube patterning; occurs in neural tube) [mutant phenotype: PMID 21045211]
- Mks1 acts causally upstream of or within non-motile cilium assembly (occurs in epithelial cell; occurs in brain ventricle) [mutant phenotype: PMID 19776033]
- Mks1 acts causally upstream of or within regulation of canonical Wnt signaling pathway (occurs in metanephros) [mutant phenotype: PMID 23454480]
- Mks1 acts causally upstream of or within determination of left/right symmetry (occurs in visceral organ system) [mutant phenotype: PMID 21045211]
- Mks1 acts causally upstream of or within motile cilium assembly (occurs in node) [mutant phenotype: PMID 19776033]
- Mks1 acts causally upstream of or within regulation of Wnt signaling pathway, planar cell polarity pathway (occurs in cochlea) [mutant phenotype: PMID 21045211]
- Mks1 acts causally upstream of or within embryonic brain development (occurs in brain) [mutant phenotype: PMID 23454480]
- Mks1 acts causally upstream of or within non-motile cilium assembly (occurs in forelimb bud mesenchyme; occurs in mesenchymal cell) [mutant phenotype: PMID 19776033]
- Mks1 acts causally upstream of or within head development (occurs in head) [mutant phenotype: PMID 21045211]
- Mks1 acts causally upstream of or within non-motile cilium assembly [mutant phenotype: PMID 23454480]
- Mks1 acts causally upstream of or within neural tube closure (occurs in central nervous system) [mutant phenotype: PMID 23454480]
- Mks1 acts causally upstream of or within regulation of canonical Wnt signaling pathway (occurs in fibroblast) [mutant phenotype: PMID 23454480]
- Mks1 acts causally upstream of or within non-motile cilium assembly (occurs in node) [mutant phenotype: PMID 21045211]
- Mks1 acts causally upstream of or within non-motile cilium assembly (occurs in lung mesenchyme; occurs in mesenchymal cell) [mutant phenotype: PMID 19776033]
- Mks1 acts causally upstream of or within regulation of smoothened signaling pathway (occurs in limb) [mutant phenotype: PMID 23454480]
- Mks1 acts causally upstream of or within common bile duct development (occurs in liver and biliary system) [mutant phenotype: PMID 19776033]
- Mks1 acts causally upstream of or within embryonic digit morphogenesis (occurs in hindlimb) [mutant phenotype: PMID 23454480]
- Mks1 acts causally upstream of or within embryonic skeletal system development (occurs in skeleton) [mutant phenotype: PMID 21045211]
- Mks1 acts causally upstream of or within embryonic digit morphogenesis (occurs in hindlimb bud) [mutant phenotype: PMID 21045211]
- Mks1 acts causally upstream of or within inner ear receptor cell stereocilium organization (occurs in cochlea) [mutant phenotype: PMID 21045211]
- Mks1 has protein binding; input Cc2d2a [physical interaction: PMID 22179047]
- Mks1 has protein binding; input Tctn2 [physical interaction: PMID 22179047]
- Mks1 has protein binding; input Tmem231 [physical interaction: PMID 22179047]
- Mks1 has protein binding; input B9d2 [physical interaction: PMID 22179047]
- Mks1 has protein binding; input Tmem17 [physical interaction: PMID 22179047]
- Mks1 has protein binding; input B9d1 [physical interaction: PMID 22179047]
- Mks1 has protein binding; input Kctd10 [physical interaction: PMID 22179047]
- Mks1 has protein binding; input Tctn1 [physical interaction: PMID 22179047]
- Mks1 has protein binding; input Ahi1 [physical interaction: PMID 22179047]
Other statements:
- Mks1 (located in centriole) [direct assay: PMID 24302887]
- Mks1 (located in centrosome (part of fibroblast)) [direct assay: PMID 21045211]
- Mks1 (located in ciliary transition zone) [direct assay: PMID 24302887]
- Mks1 (located in membrane) [direct assay: PMID 22179047]
- Mks1 (part of MKS complex) [direct assay: PMID 22179047]